SynGO synapse annotation of Npy
GO-CAM causal activity model. Organism: Rattus norvegicus.
Rationale: Fig. 1. NPY inhibits 4AP- and KCl-evoked glutamate release from rat cerebrocortical synaptosomes Fig. 2. NPY-mediated inhibition of 4AP-evoked glutamate release is mimicked by the selective NPY Y1 receptor agonist and is blocked by the selective NPY Y1 receptor antagonist. Fig. 4. Release inhibition by NPY is due to a reduction in the depolarization-evoked rise in [Ca2+]C. Fig. 5. NPY does not alter the synaptosomal membrane potential.. Experimental description: - "Synaptosomes were purified as described previously (Sihra, 1997). Briefly, the cerebral cortex from 2-month-old male Sprague-Dawley rats"

Annotated activities:
1. activity of Npy [PMID 16026936]
   part of: regulation of synaptic vesicle exocytosis (occurs in cerebral cortex) [PMID 16026936]

Gene products: Npy